CIMAP1C (Homo sapiens): relations recorded in Comparative Toxicogenomics Database
Pathway Commons computed the links between genes from records about chemicals. Many just mean that two genes share a chemical or a treatment in the cited papers.

CIMAP1C has its expression controlled by DNM1P35 [PMID 33656867].
CIMAP1C is affected by (-)-demecolcine [PMID 23649840]; CGP 52608 [PMID 28238834]; Resveratrol [PMID 23557933]; S-(1,2-dichlorovinyl)-L-cysteine [PMID 35811015]; aflatoxin B1 [PMID 21641981, 22100608, 27153756, 30157460]; benzo[a]pyrene [PMID 22228805, 27901495, 35870112]; butanal [PMID 26079696]; cisplatin [PMID 27392435]; ethyl methanesulfonate [PMID 23649840]; lead(0) [PMID 19921347]; methyl methanesulfonate [PMID 23649840]; valproic acid [PMID 29154799].
CIMAP1C is in a complex with RORA.